Organism: Homo sapiens
Category: Metabolite Pathway / Metabolic

Summary
Ethyl chloride is a drug that is not metabolized by the human body as determined by current research and biotransformer analysis. Ethyl chloride passes through the liver and is then excreted from the body mainly through the kidney.

Proteins
Solute carrier organic anion transporter family member 1B1 (SLCO1B1, Q9Y6L6)

Compounds and other labels in the diagram
Liver

References
PMID 29126136, PMID 10358072, PMID 10601278, PMID 10644574

Pathway: Ethyl chloride Drug Metabolism (SMP0130497, PW132165)